Equation: luteolin + UDP-alpha-D-glucose = luteolin 7-O-beta-D-glucoside + UDP + H(+)
Participants:
- luteolin [luteolin-7-olate]: CHEBI:57545; formula C15H9O6, charge -1; SMILES O=c1cc(-c2ccc(O)c(O)c2)oc2cc([O-])cc(O)c12
- UDP-alpha-D-glucose [UDP-α-D-glucose(2−)]: CHEBI:58885; formula C15H22N2O17P2, charge -2; SMILES O=c1ccn([C@@H]2O[C@H](COP(=O)([O-])OP(=O)([O-])O[C@H]3O[C@H](CO)[C@@H](O)[C@H](O)[C@H]3O)[C@@H](O)[C@H]2O)c(=O)[nH]1
- luteolin 7-O-beta-D-glucoside [luteolin 7-O-β-D-glucoside(1−)]: CHEBI:77791; formula C21H19O11, charge -1; SMILES O=c1cc(-c2ccc(O)c(O)c2)oc2cc(O[C@@H]3O[C@H](CO)[C@@H](O)[C@H](O)[C@H]3O)cc([O-])c12
- UDP [UDP(3−)]: CHEBI:58223; formula C9H11N2O12P2, charge -3; SMILES O=c1ccn([C@@H]2O[C@H](COP(=O)([O-])OP(=O)([O-])[O-])[C@@H](O)[C@H]2O)c(=O)[nH]1
- H(+) [hydron]: CHEBI:15378; formula H, charge 1; SMILES [H+]
Reaction SMILES (left to right): O=C1C=C(C2=CC=C(O)C(O)=C2)OC2=CC([O-])=CC(O)=C12.O=C1C=CN([C@@H]2O[C@H](COP(=O)([O-])OP(=O)([O-])O[C@H]3O[C@H](CO)[C@@H](O)[C@H](O)[C@H]3O)[C@@H](O)[C@H]2O)C(=O)N1>>O=C1C=C(C2=CC=C(O)C(O)=C2)OC2=CC(O[C@@H]3O[C@H](CO)[C@@H](O)[C@H](O)[C@H]3O)=CC([O-])=C12.O=C1C=CN([C@@H]2O[C@H](COP(=O)([O-])OP(=O)([O-])[O-])[C@@H](O)[C@H]2O)C(=O)N1.[H+]
Status: approved, chemically balanced.

Enzymes curated in Swiss-Prot (2 proteins, 1 organisms):
- Punica granatum (Pomegranate): UGT84A24 (A0A193AU77; experimental; PMID:27227328); UGT84A23 (A0A193AUF6; experimental; PMID:27227328)

Literature: PMID:5058406

Enzyme classification: EC 2.4.1.81, flavone 7-O-beta-glucosyltransferase
Gene Ontology function: GO:0047891 flavone 7-O-beta-glucosyltransferase activity
Cross-references: MetaCyc FLAVONE-7-O-BETA-GLUCOSYLTRANSFERASE-RXN; KEGG R03588
Rhea entry RHEA:19577.
